Pathway figure: Illustration of molecular signaling involved in SARS-CoV-2 infection
Paper: Recent updates on COVID-19: A holistic review. Shweta Jakhmola, et al. Heliyon. 2020 Dec 11 ;6(12):e05706. PMC7729279, F2
Candidate Homo sapiens genes, from OCR of the figure and alias matching: MAVS, ACE2, IFNAR1, IFNAR2, TMPRSS2, STAT2, CGAS, TLR8, TLR7, MYD88, STAT1, TBK1, IRF3, IRF7, IL1B

Caption: Illustration of molecular signaling involved in SARS-CoV-2 infection. SARS-CoV-2 spike protein is detected via ACE2 with the help of TMPRSS2 protease and initiates phagocytosis into the cell. TLRs, RLRs, and cGAS detect viral RNA in the endosomal and cytosolic compartments. TLR7/8 activates type 1 Interferon genes (IFN α/β) via IRF3 and IRF7 dimerization. The RLRs cytosolic receptors detect dsRNA, which is converted from ssRNA by the action of RNA dependent RNA polymerase (RdRp) after hijacking the host ribosomal machinery. Further, RLRs trigger NF-κB as well as IRF3-IRF7 dimer formation after binding of the CARDs domain of RLR to MAVS in mitochondria. The cGAS-STING also detects the dsRNA followed by induction of IRF3-IRF7 dimer formation, which increases IFNα/β gene expression. This IFNα/β activates the cytokines via the JAK-STAT pathway in an autocrine and paracrine manner. Additionally, the same IRFs and NF-κB pathway get activated by the herpes viruses as well as bacteria like E. coli, P.aeruginosa, and Clostridium sp.
